MNXR118383: Delta(7)-sterol 5(6)-desaturase

Reaction: 2 an oxidized b-type cytochrome (MNXM726594) + porifersta-5,7-dienol (MNXM78378) + 2 H2O (WATER) = 2 a reduced b-type cytochrome (MNXM726611) + O2 (MNXM735438) + poriferast-7-en-3beta-ol (MNXM81621)
Not balanced or not checked.
EC numbers: 1.14.19.20 (Delta(7)-sterol 5(6)-desaturase)

The same reaction in each source database:
- MetaCyc RXN-13892: 22-dihydrochondrillasterol + 2 a ferrocytochrome b5 + dioxygen + 2 H+ => porifersta-5,7-dienol + 2 a ferricytochrome b5 + 2 H2O
